4-Vinylguaiacol (cpd19334) in ModelSEED biochemistry

formula C9H10O2, charge 0, mass 150.0; SMILES C=Cc1ccc(O)c(OC)c1; InChIKey YOMSJEATGXXYPX-UHFFFAOYSA-N

Synonyms: 2-(4-hydroxy-3-methoxyphenyl)ethene; 2-methoxy-4-vinylphenol; 2M4VP; 4-ethenyl-2-methoxyphenol; 4-hydroxy-3-methoxyphenylethene; 4-hydroxy-3-methoxystyrene; 4-hydroxy-3-methoxyvinylbenzene; 4-vinyl-2-methoxyphenol

KEGG C17883; MetaCyc CPD-1072; ChEBI 42438

Formed in:
- H+ + Ferulate => CO2 + 4-Vinylguaiacol (rxn24563, EC 4.1.1.-, 4.1.1.102)
Consumed in:
- NADH + H+ + 4-Vinylguaiacol => NAD + 4-ethylguaiacol (rxn25875, EC 1.1.1.-)